# AMP nucleosidase
EC 3.2.2.4
Class: Hydrolases > Glycosylases > Hydrolysing N-glycosyl compounds
Systematic name: AMP phosphoribohydrolase
Also called: adenylate nucleosidase; adenosine monophosphate nucleosidase

Reaction:
AMP + H2O = D-ribose 5-phosphate + adenine

Reactions in KEGG:
AMP + H2O <=> Adenine + D-Ribose 5-phosphate (R00182)

Substrates:
AMP; H2O

Products:
D-ribose 5-phosphate; adenine

Pathways:
Purine metabolism (map00230)
Metabolic pathways (map01100)

Orthologs:
AMP nucleosidase (amn, K01241): E. coli amn

History:
EC 3.2.2.4 created 1961

References:
HURWITZ J et al. The enzymatic cleavage of adenylic acid to adenine and ribose 5-phosphate. J Biol Chem 226:525-40 (1957) PMID:13428783
